1-Guanidino-1-deoxy-scyllo-inositol (cpd02624) in ModelSEED biochemistry

formula C7H16N3O5, charge 1, mass 222.0; SMILES NC(=[NH2+])N[C@H]1[C@H](O)[C@@H](O)[C@H](O)[C@@H](O)[C@@H]1O; InChIKey LXQDZCCPYLOHOJ-CDRYSYESSA-O

Synonyms: 1-guanidiniumyl-1-deoxy-scyllo-inositol cation; Amidino-scyllo-inosamine; amidino-scyllo-inosamine

KEGG C04280; MetaCyc CPD-7168; ChEBI 58016

Formed in:
- H2O + N-Amidino-scyllo-inosamine 4-phosphate => Phosphate + 1-Guanidino-1-deoxy-scyllo-inositol (rxn02499, EC 3.1.3.40)
Consumed in:
- 1-Guanidino-1-deoxy-scyllo-inositol => 2 H+ + 1D-1-Guanidino-1-deoxy-3-dehydro-scyllo-inositol (rxn15817)
- 1-Guanidino-1-deoxy-scyllo-inositol + Acceptor <=> 1D-1-Guanidino-1-deoxy-3-dehydro-scyllo-inositol + Donor-H2 (rxn43688)